Compound: 17alpha-Hydroxyprogesterone
KEGG compound C01176
Also called: 17alpha-Hydroxy-4-pregnene-3,20-dione; Pregn-4-ene-3,20-dione-17-ol; 17alpha-Hydroxy-progesterone

[Properties]
Formula: C21H30O3
Exact mass: 330.2195
Mol weight: 330.46

[Reactions]
Progesterone + [Reduced NADPH---hemoprotein reductase] + Oxygen <=> 17alpha-Hydroxyprogesterone + [Oxidized NADPH---hemoprotein reductase] + H2O (R02211, EC 1.14.14.19)
17alpha,20alpha-Dihydroxypregn-4-en-3-one + NADP+ <=> 17alpha-Hydroxyprogesterone + NADPH + H+ (R03325, EC 1.1.1.149)
17alpha-Hydroxyprogesterone + [Reduced NADPH---hemoprotein reductase] + Oxygen <=> 11-Deoxycortisol + [Oxidized NADPH---hemoprotein reductase] + H2O (R03326, EC 1.14.14.16)
17alpha-Hydroxypregnenolone + NAD+ <=> 17alpha-Hydroxyprogesterone + NADH + H+ (R03327, EC 1.1.1.145, 5.3.3.1)
17alpha-Hydroxyprogesterone + 2 Reduced ferredoxin + Oxygen + 2 H+ <=> 21-Deoxycortisol + 2 Oxidized ferredoxin + H2O (R03329, EC 1.14.15.4)
17alpha-Hydroxyprogesterone + NADPH + H+ + Oxygen <=> Androstenedione + Acetate + NADP+ + H2O (R08206, EC 1.14.13.54)
17alpha-Hydroxyprogesterone + [Reduced NADPH---hemoprotein reductase] + Oxygen <=> Androstenedione + Acetate + [Oxidized NADPH---hemoprotein reductase] + H2O (R08518, EC 1.14.14.32)
5alpha-Pregnan-17alpha-ol-3,20-dione + NADP+ <=> 17alpha-Hydroxyprogesterone + NADPH + H+ (R13215, EC 1.3.1.22)

[Pathways]
Steroid hormone biosynthesis (map00140)
Metabolic pathways (map01100)
Ovarian steroidogenesis (map04913)
Cortisol synthesis and secretion (map04927)
Cushing syndrome (map04934)

[Modules]
C21-Steroid hormone biosynthesis, progesterone => cortisol/cortisone (M00109)
C19-Steroid hormone biosynthesis (androgen backdoor pathway), pregnenolone => androsterone => dihydrotestosterone (M00977)

[Classification]
Compounds with biological roles > Hormones and transmitters > Steroid hormones > Progestagens
Lipids > ST  Sterol lipids > ST02 Steroids > ST0203 C21 steroids (gluco/mineralocorticoids, progestogins) and derivatives

[Comment]
Same as: D08052

[Cross-references]
CAS: 68-96-2
PubChem: 4403
ChEBI: 17252
LIPIDMAPS: LMST02030161
PDB-CCD: 3QZ[PDBj]
J-GLOBAL: J4.862C
